Pathway figure: Selection of data and analysis workflow
Paper: Sepsis-associated pathways segregate cancer groups. Himanshu Tripathi, et al. BMC Cancer. 2020;20:309. PMC7160985, F1

Caption: Selection of data and analysis workflow. Left-most column shows the source of data from (GEO and TCGA). Data for SS were applied first followed by data for cancer. Next column describes the processing of the data that form a progressive filter for narrowing down the number of pathways of relevance. KEGG contains 272 pathways of which 90 were assigned significant pathway scores by Gene Set Enrichment Analysis (details in the main text). The right-most column lists the interpretations made at each horizontal step. This figure was generated using LibreOffice Impress (Version 6.0.7.3) and exported to .pdf format
